Pathway: gluconeogenesis
Organism: Brevibacillus brevis (strain 47 / JCM 6285 / NBRC 100599)

Class: Carbohydrate biosynthesis

Member: Phosphoenolpyruvate carboxykinase (ATP), gene pckA (BBR47_48590), UniProt C0ZL09, EC 4.1.1.49
  oxaloacetate + ATP = phosphoenolpyruvate + ADP + CO2 [RHEA:18617]
  Cofactors: Mn(2+)
  Location: Cytoplasm
  Function: Involved in the gluconeogenesis. Catalyzes the conversion of oxaloacetate (OAA) to phosphoenolpyruvate (PEP) through direct phosphoryl transfer between the nucleoside triphosphate and OAA.
  Evidence for the pathway: by sequence model
